A compound

Properties
- Formula: C22H21NO6
- Exact mass: 395.1369
- Mol weight: 395.40

Reactions
- this compound + dTDP-5-dimethyl-L-lyxose <=> Demethyldecarbamoylnovobiocin + dTDP (R06770, EC 2.4.1.302)
- S-Adenosyl-L-methionine + 8-Demethylnovobiocic acid <=> S-Adenosyl-L-homocysteine + this compound (R10454, EC 2.1.1.284)

Pathways
- Novobiocin biosynthesis (map00401)
- Metabolic pathways (map01100)
- Biosynthesis of secondary metabolites (map01110)

This compound is Novobiocic acid.
KEGG compound C12474

Cross-references
- CAS: 485-23-4
- PubChem: 582864
- ChEBI: 31923
- J-GLOBAL: J1.895.111H
